Organism: Bacillus anthracis

Sub-pathway: L-seryl-tRNA(Sec) from L-serine and tRNA(Sec)
Step 1 of 1: Serine--tRNA ligase, gene serS (BA_0012), UniProt Q81W25, EC 6.1.1.11
  tRNA(Ser) + L-serine + ATP = L-seryl-tRNA(Ser) + AMP + diphosphate + H(+) [RHEA:12292]
  tRNA(Sec) + L-serine + ATP = L-seryl-tRNA(Sec) + AMP + diphosphate + H(+) [RHEA:42580]
  Location: Cytoplasm
  Evidence for the pathway: by sequence model

Pathway: selenocysteinyl-tRNA(Sec) biosynthesis (aminoacyl-trna biosynthesis) in Bacillus anthracis.
